Automatic matches of the figure's words to Homo sapiens gene names (unchecked): TLR4, LBP, CD14, TRAF6, IRF3, TIRAP, MYD88

Caption: A. Strong activation of the TLR4-MD2 receptor complex is achieved when smooth and rough LPS first bind to LBP and CD14 to then trigger TLR4-MD2 activation. This activation is mediated by a conformational change of MD2 after LPS binding resulting in TLR4 dimerization and activation of two major pathways: I. MyD88-induced signals (marked in orange) predominantly activate NF-κB, IRF-7 and JNK. II Trif-dependent signals (marked in blue) predominantly activate NF-κB and IRF-3. B. Rough LPS and free Lipid A may induce TLR4 activation even in the absence of LBP and CD14. This pathway leads to TLR4 activation that is restricted to the MyD88 pathway, and results in a lower amplitude activation. Abbreviations: IRF-7, interferon regulatory factor-7; JNK, c-Jun N-terminal kinase; MyD88, myeloid differentiation factor 88; NF-κB, nuclear factor kappa B; TLR, toll-like receptor; Trif TIR domain-containing adapter inducing IFNβ; LBP, LPS-binding protein.
Paper: Toll-like receptor 4 and hepatic fibrogenesis. Jean-Philippe Pradere, et al. Semin Liver Dis. ;30(3):232-244. PMC4099360, F1
Pathway figure: Toll-like receptor 4 and hepatic fibrogenesis
